Organism: Homo sapiens

Receptors in cell-cell communication lists:
- WNT1 (Proto-oncogene Wnt-1): listed by OmniPath ligrecextra; inhibition
- WNT10A (Protein Wnt-10a): listed by OmniPath ligrecextra; inhibition
- WNT10B (Protein Wnt-10b): listed by OmniPath ligrecextra; inhibition
- WNT16 (Protein Wnt-16): listed by OmniPath ligrecextra; inhibition
- WNT2 (Protein Wnt-2): listed by OmniPath ligrecextra; inhibition
- WNT2B (Protein Wnt-2b): listed by OmniPath ligrecextra; inhibition
- WNT3 (Proto-oncogene Wnt-3): listed by OmniPath ligrecextra; inhibition
- WNT3A (Protein Wnt-3a): listed by OmniPath ligrecextra; inhibition
- WNT4 (Protein Wnt-4): listed by OmniPath ligrecextra; inhibition
- WNT6 (Protein Wnt-6): listed by OmniPath ligrecextra; inhibition
- WNT7A (Protein Wnt-7a): listed by OmniPath ligrecextra; inhibition; PMID 18567805
- WNT7B (Protein Wnt-7b): listed by OmniPath ligrecextra; inhibition
- WNT8A (Protein Wnt-8a): listed by OmniPath ligrecextra; inhibition
- WNT8B (Protein Wnt-8b): listed by OmniPath ligrecextra; inhibition
- WNT9A (Protein Wnt-9a): listed by OmniPath ligrecextra; inhibition
- WNT9B (Protein Wnt-9b): listed by OmniPath ligrecextra; inhibition

Ligand: SFRP4
Protein name: Secreted frizzled-related protein 4